Automatic matches of the figure's words to Homo sapiens gene names (unchecked): TSC2, TSC1, WNT6, WNT10A, WNT10B, EZH2
Automatic matches of the figure's words to Mus musculus gene names (unchecked): Tsc2, Tsc1, Wnt6, Wnt10a, Wnt10b, Ezh2

Caption: Schematic model of metabolic regulation by S6K1 in two ways. (A) Upon adipogenic stimulation, activated S6K1 moves into the nucleus and phosphorylates H2BS36, further inducing EZH2 recruitment and H3K27 trimethylation. This epigenetic network suppresses the expression of Wnt6, 10a, and 10b genes, leading to adipogenic commitment. (B) While growth factormediated activation of insulin receptor substrate (IRS) activates mTOR-S6K1 pathway through a series of downstream signaling molecules, activated S6K1 phosphorylates and inhibits IRS, operating a negative feedback loop in the cytoplasm.
Paper: Epigenetic role of nuclear S6K1 in early adipogenesis. Sang Ah Yi, et al. BMB Rep. 2016 Aug 31;49(8):401-402. PMC5070725, F1
Pathway figure: Schematic model of metabolic regulation by S6K1 in two ways
